histidine--tRNA ligase
Rhea reaction RHEA:17313 (part 1 of 3)

Enzyme classification: EC 6.1.1.21, histidine--tRNA ligase
Equation: tRNA(His) + L-histidine + ATP = L-histidyl-tRNA(His) + AMP + diphosphate + H(+)
Left side:
- tRNA(His): GENERIC:9665; reactive part AMP 3'-end residue (CHEBI:78442)
- L-histidine [L-histidine zwitterion]: CHEBI:57595; formula C6H9N3O2, charge 0; SMILES [NH3+][C@@H](Cc1c[nH]cn1)C(=O)[O-]
- ATP [ATP(4−)]: CHEBI:30616; formula C10H12N5O13P3, charge -4; SMILES Nc1ncnc2c1ncn2[C@@H]1O[C@H](COP(=O)([O-])OP(=O)([O-])OP(=O)([O-])[O-])[C@@H](O)[C@H]1O
Right side:
- L-histidyl-tRNA(His): GENERIC:9689; reactive part 3'-(L-histidyl)adenylyl group (CHEBI:78527)
- AMP [adenosine 5'-monophosphate(2−)]: CHEBI:456215; formula C10H12N5O7P, charge -2; SMILES Nc1ncnc2c1ncn2[C@@H]1O[C@H](COP(=O)([O-])[O-])[C@@H](O)[C@H]1O
- diphosphate [diphosphate(3−)]: CHEBI:33019; formula HO7P2, charge -3; SMILES O=P([O-])([O-])OP(=O)([O-])O
- H(+) [hydron]: CHEBI:15378; formula H, charge 1; SMILES [H+]
Reaction SMILES (left to right): *P(=O)([O-])OC[C@H]1O[C@@H](N2C=NC3=C(N)N=CN=C32)[C@H](O)[C@@H]1O.[NH3+][C@@H](CC1=CNC=N1)C(=O)[O-].NC1=NC=NC2=C1N=CN2[C@@H]1O[C@H](COP(=O)([O-])OP(=O)([O-])OP(=O)([O-])[O-])[C@@H](O)[C@H]1O>>*P(=O)([O-])OC[C@H]1O[C@@H](N2C=NC3=C2N=CN=C3N)[C@H](O)[C@@H]1OC(=O)[C@@H](N)CC1=CNC=N1.NC1=NC=NC2=C1N=CN2[C@@H]1O[C@H](COP(=O)([O-])[O-])[C@@H](O)[C@H]1O.O=P([O-])([O-])OP(=O)([O-])O.[H+]
Status: approved, chemically balanced.
Gene Ontology function: GO:0004821 histidine-tRNA ligase activity
Cross-references: EcoCyc HISTIDINE--TRNA-LIGASE-RXN; MetaCyc HISTIDINE--TRNA-LIGASE-RXN; KEGG R03655

Enzymes curated in Swiss-Prot (703 proteins, 691 organisms):
- Homo sapiens (Human): HARS1, Histidine--tRNA ligase, cytoplasmic (P12081; experimental; PMID:29235198); HARS2, Histidine--tRNA ligase, mitochondrial (P49590; experimental; PMID:21464306)
- Acaryochloris marina (strain MBIC 11017): hisS, Histidine--tRNA ligase (B0CDA0; by sequence model)
- Acetivibrio thermocellus (strain ATCC 27405 / DSM 1237 / JCM 9322 / NBRC 103400 / NCIMB 10682 / NRRL B-4536 / VPI 7372) (Clostridium thermocellum): hisS, Histidine--tRNA ligase (A3DF35; by sequence model)
- Acholeplasma laidlawii (strain PG-8A): hisS, Histidine--tRNA ligase (A9NGF8; by sequence model)
- Acidiphilium cryptum (strain JF-5): hisS, Histidine--tRNA ligase (A5FX98; by sequence model)
- Acidovorax ebreus (strain TPSY) (Diaphorobacter sp. (strain TPSY)): hisS, Histidine--tRNA ligase (B9MFX7; by sequence model)
- Acidovorax sp. (strain JS42): hisS, Histidine--tRNA ligase (A1W578; by sequence model)
- Acinetobacter baumannii (strain AB0057): hisS, Histidine--tRNA ligase (B7I5G8; by sequence model)
- Acinetobacter baumannii (strain AB307-0294): hisS, Histidine--tRNA ligase (B7H068; by sequence model)
- Acinetobacter baumannii (strain ACICU): hisS, Histidine--tRNA ligase (B2I3E6; by sequence model)
- Acinetobacter baumannii (strain ATCC 17978 / DSM 105126 / CIP 53.77 / LMG 1025 / NCDC KC755 / 5377): hisS, Histidine--tRNA ligase (A3M212; by sequence model)
- Acinetobacter baumannii (strain AYE): hisS, Histidine--tRNA ligase (B0V5G6; by sequence model)
- Acinetobacter baumannii (strain SDF): hisS, Histidine--tRNA ligase (B0VKR7; by sequence model)
- Acinetobacter baylyi (strain ATCC 33305 / BD413 / ADP1): hisS, Histidine--tRNA ligase (Q6FEM2; by sequence model)
- Actinobacillus pleuropneumoniae serotype 7 (strain AP76): hisS, Histidine--tRNA ligase (B3GY63; by sequence model)
- Actinobacillus succinogenes (strain ATCC 55618 / DSM 22257 / CCUG 43843 / 130Z): hisS, Histidine--tRNA ligase (A6VQX5; by sequence model)
- Aeromonas hydrophila subsp. hydrophila (strain ATCC 7966 / DSM 30187 / BCRC 13018 / CCUG 14551 / JCM 1027 / KCTC 2358 / NCIMB 9240 / NCTC 8049): hisS, Histidine--tRNA ligase (A0KJ45; by sequence model)
- Aeromonas salmonicida (strain A449): hisS, Histidine--tRNA ligase (A4SP01; by sequence model)
- Aeropyrum pernix (strain ATCC 700893 / DSM 11879 / JCM 9820 / NBRC 100138 / K1): hisS, Histidine--tRNA ligase (Q9YEB2)
- Agrobacterium fabrum (strain C58 / ATCC 33970) (Agrobacterium tumefaciens (strain C58)): hisS, Histidine--tRNA ligase (Q8UHK4)
- Alcanivorax borkumensis (strain ATCC 700651 / DSM 11573 / NCIMB 13689 / SK2): hisS, Histidine--tRNA ligase (Q0VNE1; by sequence model)
- Aliivibrio fischeri (strain ATCC 700601 / ES114) (Vibrio fischeri): hisS, Histidine--tRNA ligase (Q5E771; by sequence model)
- Aliivibrio fischeri (strain MJ11) (Vibrio fischeri): hisS, Histidine--tRNA ligase (B5FAX3; by sequence model)
- Alkalilimnicola ehrlichii (strain ATCC BAA-1101 / DSM 17681 / MLHE-1): hisS, Histidine--tRNA ligase (Q0A986; by sequence model)
- Alkaliphilus oremlandii (strain OhILAs) (Clostridium oremlandii (strain OhILAs)): hisS, Histidine--tRNA ligase (A8MGM7; by sequence model)
- Alteromonas mediterranea (strain DSM 17117 / CIP 110805 / LMG 28347 / Deep ecotype): hisS, Histidine--tRNA ligase (B4RV88; by sequence model)
- Anaeromyxobacter dehalogenans (strain ATCC BAA-258 / DSM 21875 / 2CP-1): hisS, Histidine--tRNA ligase (B8JBF6; by sequence model)
- Anaeromyxobacter sp. (strain K): hisS, Histidine--tRNA ligase (B4UEL3; by sequence model)
- Anaplasma marginale (strain Florida): hisS, Histidine--tRNA ligase (B9KHM7; by sequence model)
- Anaplasma marginale (strain St. Maries): hisS, Histidine--tRNA ligase (Q5PBP9; by sequence model)
- Anaplasma phagocytophilum (strain HZ): hisS, Histidine--tRNA ligase (Q2GLK4; by sequence model)
- Anoxybacillus flavithermus (strain DSM 21510 / WK1): hisS, Histidine--tRNA ligase (B7GFR0; by sequence model)
- Antonospora locustae (Microsporidian parasite) (Nosema locustae): Probable histidine--tRNA ligase, cytoplasmic (Q6E6B4)
- Aquifex aeolicus (strain VF5): hisS, Histidine--tRNA ligase (O66522)
- Arabidopsis thaliana (Mouse-ear cress): At3g02760, Histidine--tRNA ligase, cytoplasmic (F4IYF8; curator inference); At3g46100, Histidine--tRNA ligase, chloroplastic/mitochondrial (O82413; curator inference)
- Archaeoglobus fulgidus (strain ATCC 49558 / DSM 4304 / JCM 9628 / NBRC 100126 / VC-16): hisS, Histidine--tRNA ligase (O28631)
- Aromatoleum aromaticum (strain DSM 19018 / LMG 30748 / EbN1) (Azoarcus sp. (strain EbN1)): hisS, Histidine--tRNA ligase (Q5P7B4; by sequence model)
- Aster yellows witches'-broom phytoplasma (strain AYWB): hisS, Histidine--tRNA ligase (Q2NIN2; by sequence model)
- Azoarcus olearius: hisS, Histidine--tRNA ligase (A1K3Z0; by sequence model)
- Azobacteroides pseudotrichonymphae genomovar. CFP2: hisS, Histidine--tRNA ligase (B6YS23; by sequence model)
- Azotobacter vinelandii (strain DJ / ATCC BAA-1303): hisS, Histidine--tRNA ligase (C1DE56; by sequence model)
- Bacillus anthracis: hisS-2, Histidine--tRNA ligase 2 (Q81LI6; by sequence model); hisS-1, Histidine--tRNA ligase 1 (Q81N41; by sequence model)
- Bacillus cereus (strain ATCC 10987 / NRS 248): hisS1, Histidine--tRNA ligase 1 (P62367; by sequence model); hisS2, Histidine--tRNA ligase 2 (P62370; by sequence model)
- Bacillus cereus (strain ATCC 14579 / DSM 31 / CCUG 7414 / JCM 2152 / NBRC 15305 / NCIMB 9373 / NCTC 2599 / NRRL B-3711): hisS-2, Histidine--tRNA ligase 2 (Q817X7; by sequence model); hisS-1, Histidine--tRNA ligase 1 (Q81B71; by sequence model)
- Bacillus cereus (strain ZK / E33L): hisS2, Histidine--tRNA ligase 2 (Q634E2; by sequence model); hisS1, Histidine--tRNA ligase 1 (Q638Q6; by sequence model)
- Bacillus cytotoxicus (strain DSM 22905 / CIP 110041 / 391-98 / NVH 391-98): hisS, Histidine--tRNA ligase (A7GT85; by sequence model)
- Bacillus licheniformis (strain ATCC 14580 / DSM 13 / JCM 2505 / CCUG 7422 / NBRC 12200 / NCIMB 9375 / NCTC 10341 / NRRL NRS-1264 / Gibson 46): hisS, Histidine--tRNA ligase (Q65GR3; by sequence model)
- Bacillus subtilis (strain 168): hisS, Histidine--tRNA ligase (O32039)
- Bacillus thuringiensis subsp. konkukian (strain 97-27): hisS2, Histidine--tRNA ligase 2 (Q6HDC2; by sequence model); hisS1, Histidine--tRNA ligase 1 (Q6HG86; by sequence model)
- Bacillus velezensis (strain DSM 23117 / BGSC 10A6 / LMG 26770 / FZB42) (Bacillus amyloliquefaciens subsp. plantarum): hisS, Histidine--tRNA ligase (A7Z751; by sequence model)
- Bacteroides fragilis (strain ATCC 25285 / DSM 2151 / CCUG 4856 / JCM 11019 / LMG 10263 / NCTC 9343 / Onslow / VPI 2553 / EN-2): hisS, Histidine--tRNA ligase (Q5LAE0; by sequence model)
- Bacteroides fragilis (strain YCH46): hisS, Histidine--tRNA ligase (Q64QS2; by sequence model)
- Bacteroides thetaiotaomicron (strain ATCC 29148 / DSM 2079 / JCM 5827 / CCUG 10774 / NCTC 10582 / VPI-5482 / E50): hisS, Histidine--tRNA ligase (Q8A6N7)
- Bartonella bacilliformis (strain ATCC 35685 / KC583 / Herrer 020/F12,63): hisS, Histidine--tRNA ligase (A1UTY3; by sequence model)
- Bartonella henselae (strain ATCC 49882 / DSM 28221 / CCUG 30454 / Houston 1) (Rochalimaea henselae): hisS, Histidine--tRNA ligase (Q6G289; by sequence model)
- Bartonella quintana (strain Toulouse) (Rochalimaea quintana): hisS, Histidine--tRNA ligase (Q6FYU5; by sequence model)
- Bdellovibrio bacteriovorus (strain ATCC 15356 / DSM 50701 / NCIMB 9529 / HD100): hisS, Histidine--tRNA ligase (P60913; by sequence model)
- Bifidobacterium animalis subsp. lactis (strain AD011): hisS, Histidine--tRNA ligase (B8DU04; by sequence model)
- Bifidobacterium longum (strain NCC 2705): hisS, Histidine--tRNA ligase (Q8G864)
- Bifidobacterium longum subsp. infantis (strain ATCC 15697 / DSM 20088 / JCM 1222 / NCTC 11817 / S12): hisS, Histidine--tRNA ligase (B7GPS9; by sequence model)
- Blochmanniella floridana: hisS, Histidine--tRNA ligase (Q7VRR8; by sequence model)
- Blochmanniella pennsylvanica (strain BPEN): hisS, Histidine--tRNA ligase (Q492E1; by sequence model)
- Bordetella avium (strain 197N): hisS, Histidine--tRNA ligase (Q2KY92; by sequence model)
- Bordetella bronchiseptica (strain ATCC BAA-588 / NCTC 13252 / RB50) (Alcaligenes bronchisepticus): hisS, Histidine--tRNA ligase (Q7WHN1; by sequence model)
- Bordetella parapertussis (strain 12822 / ATCC BAA-587 / NCTC 13253): hisS, Histidine--tRNA ligase (Q7W6P7; by sequence model)
- Bordetella pertussis (strain Tohama I / ATCC BAA-589 / NCTC 13251): hisS, Histidine--tRNA ligase (Q7VWL1; by sequence model)
- Borrelia garinii subsp. bavariensis (strain ATCC BAA-2496 / DSM 23469 / PBi) (Borreliella bavariensis): hisS, Histidine--tRNA ligase (Q662M6; by sequence model)
- Borreliella afzelii (strain PKo) (Borrelia afzelii): hisS, Histidine--tRNA ligase (Q0SP28; by sequence model)
- Borreliella burgdorferi (strain ATCC 35210 / DSM 4680 / CIP 102532 / B31) (Borrelia burgdorferi): hisS, Histidine--tRNA ligase (O51160)
- Borreliella burgdorferi (strain ZS7) (Borrelia burgdorferi): hisS, Histidine--tRNA ligase (B7J168; by sequence model)
- Bos taurus (Bovine): HARS2, Histidine--tRNA ligase, mitochondrial (A5D7V9; by similarity); HARS1, Histidine--tRNA ligase, cytoplasmic (Q2KI84; by similarity)
- Bradyrhizobium diazoefficiens (strain JCM 10833 / BCRC 13528 / IAM 13628 / NBRC 14792 / USDA 110): hisS, Histidine--tRNA ligase (Q89DI2)
- Brucella abortus (strain 2308): hisS, Histidine--tRNA ligase (Q2YIH9; by sequence model)
- Brucella abortus (strain S19): hisS, Histidine--tRNA ligase (B2SCY7; by sequence model)
- Brucella abortus biovar 1 (strain 9-941): hisS, Histidine--tRNA ligase (Q579Q8; by sequence model)
- Brucella canis (strain ATCC 23365 / NCTC 10854 / RM-666): hisS, Histidine--tRNA ligase (A9MDU4; by sequence model)
- Brucella melitensis biotype 1 (strain ATCC 23456 / CCUG 17765 / NCTC 10094 / 16M): hisS, Histidine--tRNA ligase (Q8YB45; by sequence model)
- Brucella melitensis biotype 2 (strain ATCC 23457): hisS, Histidine--tRNA ligase (C0RKC7; by sequence model)
- Brucella ovis (strain ATCC 25840 / 63/290 / NCTC 10512): hisS, Histidine--tRNA ligase (A5VTT4; by sequence model)
- Brucella suis (strain ATCC 23445 / NCTC 10510): hisS, Histidine--tRNA ligase (A9WXP3; by sequence model)
- Brucella suis biovar 1 (strain 1330): hisS, Histidine--tRNA ligase (Q8FX93)
- Buchnera aphidicola subsp. Acyrthosiphon pisum (strain APS) (Acyrthosiphon pisum symbiotic bacterium): hisS, Histidine--tRNA ligase (P57375)
- Buchnera aphidicola subsp. Baizongia pistaciae (strain Bp): hisS, Histidine--tRNA ligase (P59482; by sequence model)
- Buchnera aphidicola subsp. Schizaphis graminum (strain Sg): hisS, Histidine--tRNA ligase (Q8K9P3; by sequence model)
- Burkholderia ambifaria (strain ATCC BAA-244 / DSM 16087 / CCUG 44356 / LMG 19182 / AMMD) (Burkholderia cepacia (strain AMMD)): hisS, Histidine--tRNA ligase (Q0BEW8; by sequence model)
- Burkholderia ambifaria (strain MC40-6): hisS, Histidine--tRNA ligase (B1YR43; by sequence model)
- Burkholderia cenocepacia (strain ATCC BAA-245 / DSM 16553 / LMG 16656 / NCTC 13227 / J2315 / CF5610) (Burkholderia cepacia (strain J2315)): hisS, Histidine--tRNA ligase (B4EAW8; by sequence model)
- Burkholderia cenocepacia (strain HI2424): hisS, Histidine--tRNA ligase (A0K7T5; by sequence model)
- Burkholderia lata (strain ATCC 17760 / DSM 23089 / LMG 22485 / NCIMB 9086 / R18194 / 383): hisS, Histidine--tRNA ligase (Q39FR0; by sequence model)
- Burkholderia mallei (strain ATCC 23344): hisS, Histidine--tRNA ligase (Q62JW5; by sequence model)
- Burkholderia mallei (strain NCTC 10229): hisS, Histidine--tRNA ligase (A2S2A3; by sequence model)
- Burkholderia mallei (strain NCTC 10247): hisS, Histidine--tRNA ligase (A3MK74; by sequence model)
- Burkholderia mallei (strain SAVP1): hisS, Histidine--tRNA ligase (A1V4K0; by sequence model)
- Burkholderia multivorans (strain ATCC 17616 / 249): hisS, Histidine--tRNA ligase (A9AGZ7; by sequence model)
- Burkholderia orbicola (strain AU 1054): hisS, Histidine--tRNA ligase (Q1BGX3; by sequence model)
- Burkholderia orbicola (strain MC0-3): hisS, Histidine--tRNA ligase (B1JT91; by sequence model)
- Burkholderia pseudomallei (strain 1106a): hisS, Histidine--tRNA ligase (A3NVX0; by sequence model)
- Burkholderia pseudomallei (strain 1710b): hisS, Histidine--tRNA ligase (Q3JRQ5; by sequence model)
- Burkholderia pseudomallei (strain 668): hisS, Histidine--tRNA ligase (A3NA53; by sequence model)
- Burkholderia pseudomallei (strain K96243): hisS, Histidine--tRNA ligase (Q63UT2; by sequence model)
- Burkholderia thailandensis (strain ATCC 700388 / DSM 13276 / CCUG 48851 / CIP 106301 / E264): hisS, Histidine--tRNA ligase (Q2SWE3; by sequence model)
- Burkholderia vietnamiensis (strain G4 / LMG 22486) (Burkholderia cepacia (strain R1808)): hisS, Histidine--tRNA ligase (A4JEN9; by sequence model)
- Caenorhabditis elegans: hars-1, Histidine--tRNA ligase (P34183)
- Caldanaerobacter subterraneus subsp. tengcongensis (strain DSM 15242 / JCM 11007 / NBRC 100824 / MB4) (Thermoanaerobacter tengcongensis): hisS, Histidine--tRNA ligase (Q8RAI8; by sequence model)
- Caldicellulosiruptor bescii (strain ATCC BAA-1888 / DSM 6725 / KCTC 15123 / Z-1320) (Anaerocellum thermophilum): hisS, Histidine--tRNA ligase (B9MPF7; by sequence model)
- Caldicellulosiruptor saccharolyticus (strain ATCC 43494 / DSM 8903 / Tp8T 6331): hisS, Histidine--tRNA ligase (A4XHB0; by sequence model)
- Campylobacter concisus (strain 13826): hisS, Histidine--tRNA ligase (A7ZDK1; by sequence model)
- Campylobacter fetus subsp. fetus (strain 82-40): hisS, Histidine--tRNA ligase (A0RPD3; by sequence model)
- Campylobacter hominis (strain ATCC BAA-381 / DSM 21671 / CCUG 45161 / LMG 19568 / NCTC 13146 / CH001A): hisS, Histidine--tRNA ligase (A7I1U5; by sequence model)
- Campylobacter jejuni (strain RM1221): hisS, Histidine--tRNA ligase (Q5HV27; by sequence model)
- Campylobacter jejuni subsp. doylei (strain ATCC BAA-1458 / RM4099 / 269.97): hisS, Histidine--tRNA ligase (A7H477; by sequence model)
- Campylobacter jejuni subsp. jejuni serotype O:2 (strain ATCC 700819 / NCTC 11168): hisS, Histidine--tRNA ligase (Q9PPF4; by sequence model)
- Campylobacter jejuni subsp. jejuni serotype O:23/36 (strain 81-176): hisS, Histidine--tRNA ligase (A1VZB3; by sequence model)
- Campylobacter jejuni subsp. jejuni serotype O:6 (strain 81116 / NCTC 11828): hisS, Histidine--tRNA ligase (A8FLH8; by sequence model)
- Campylobacter lari (strain RM2100 / D67 / ATCC BAA-1060): hisS, Histidine--tRNA ligase (B9KG88; by sequence model)
- Carboxydothermus hydrogenoformans (strain ATCC BAA-161 / DSM 6008 / Z-2901): hisS, Histidine--tRNA ligase (Q3AA16; by sequence model)
- Caulobacter vibrioides (strain ATCC 19089 / CIP 103742 / CB 15) (Caulobacter crescentus): hisS, Histidine--tRNA ligase (Q9A2P3)
- Cereibacter sphaeroides (strain ATCC 17023 / DSM 158 / JCM 6121 / CCUG 31486 / LMG 2827 / NBRC 12203 / NCIMB 8253 / ATH 2.4.1.) (Rhodobacter sphaeroides): hisS, Histidine--tRNA ligase (Q3IWD2; by sequence model)
- Cereibacter sphaeroides (strain KD131 / KCTC 12085) (Rhodobacter sphaeroides): hisS, Histidine--tRNA ligase (B9KU51; by sequence model)
- Chlamydia abortus (strain DSM 27085 / S26/3) (Chlamydophila abortus): hisS, Histidine--tRNA ligase (Q5L735; by sequence model)
- Chlamydia caviae (strain ATCC VR-813 / DSM 19441 / 03DC25 / GPIC) (Chlamydophila caviae): hisS, Histidine--tRNA ligase (Q824R3; by sequence model)
- Chlamydia felis (strain Fe/C-56) (Chlamydophila felis): hisS, Histidine--tRNA ligase (Q252T8; by sequence model)
- Chlamydia muridarum (strain MoPn / Nigg): hisS, Histidine--tRNA ligase (Q9PJJ9)
- Chlamydia pneumoniae (Chlamydophila pneumoniae): hisS, Histidine--tRNA ligase (Q9Z7P1)
- Chlamydia trachomatis serovar A (strain ATCC VR-571B / DSM 19440 / HAR-13): hisS, Histidine--tRNA ligase (Q3KLF4; by sequence model)
- Chlamydia trachomatis serovar D (strain ATCC VR-885 / DSM 19411 / UW-3/Cx): hisS, Histidine--tRNA ligase (O84547)
- Chlamydia trachomatis serovar L2 (strain ATCC VR-902B / DSM 19102 / 434/Bu): hisS, Histidine--tRNA ligase (B0B8B7; by sequence model)
- Chlamydia trachomatis serovar L2b (strain UCH-1/proctitis): hisS, Histidine--tRNA ligase (B0B9Z6; by sequence model)
- Chlorobaculum parvum (strain DSM 263 / NCIMB 8327) (Chlorobium vibrioforme subsp. thiosulfatophilum): hisS, Histidine--tRNA ligase (B3QQI7; by sequence model)
- Chlorobaculum tepidum (strain ATCC 49652 / DSM 12025 / NBRC 103806 / TLS) (Chlorobium tepidum): hisS, Histidine--tRNA ligase (Q8KFT6; by sequence model)
- Chlorobium chlorochromatii (strain CaD3): hisS, Histidine--tRNA ligase (Q3AQK2; by sequence model)
- Chlorobium limicola (strain DSM 245 / NBRC 103803 / 6330): hisS, Histidine--tRNA ligase (B3EFA6; by sequence model)
- Chlorobium luteolum (strain DSM 273 / BCRC 81028 / 2530) (Pelodictyon luteolum): hisS, Histidine--tRNA ligase (Q3B1Z1; by sequence model)
- Chlorobium phaeobacteroides (strain BS1): hisS, Histidine--tRNA ligase (B3ELN3; by sequence model)
- Chlorobium phaeobacteroides (strain DSM 266 / SMG 266 / 2430): hisS, Histidine--tRNA ligase (A1BDE6; by sequence model)
- Chlorobium phaeovibrioides (strain DSM 265 / 1930) (Prosthecochloris vibrioformis (strain DSM 265)): hisS, Histidine--tRNA ligase (A4SE02; by sequence model)
- Chloroherpeton thalassium (strain ATCC 35110 / GB-78): hisS, Histidine--tRNA ligase (B3QS95; by sequence model)
- Christiangramia forsetii (strain DSM 17595 / CGMCC 1.15422 / KT0803) (Gramella forsetii): hisS, Histidine--tRNA ligase (A0M0E2; by sequence model)
- Chromobacterium violaceum (strain ATCC 12472 / DSM 30191 / JCM 1249 / CCUG 213 / NBRC 12614 / NCIMB 9131 / NCTC 9757 / MK): hisS, Histidine--tRNA ligase (Q7NS89; by sequence model)
- Chromohalobacter israelensis (strain ATCC BAA-138 / DSM 3043 / CIP 106854 / NCIMB 13768 / 1H11) (Chromohalobacter salexigens): hisS, Histidine--tRNA ligase (Q1QTK7; by sequence model)
- Clostridioides difficile (strain 630) (Peptoclostridium difficile): hisS, Histidine--tRNA ligase (Q183H5; by sequence model)
- Clostridium acetobutylicum (strain ATCC 824 / DSM 792 / JCM 1419 / IAM 19013 / LMG 5710 / NBRC 13948 / NRRL B-527 / VKM B-1787 / 2291 / W): hisS, Histidine--tRNA ligase (Q97FJ7)
- Clostridium botulinum (strain 657 / Type Ba4): hisS, Histidine--tRNA ligase (C3KTB7; by sequence model)
- Clostridium botulinum (strain ATCC 19397 / Type A): hisS, Histidine--tRNA ligase (A7FY04; by sequence model)
- Clostridium botulinum (strain Hall / ATCC 3502 / NCTC 13319 / Type A): hisS, Histidine--tRNA ligase (A5I6D6; by sequence model)
- Clostridium botulinum (strain Kyoto / Type A2): hisS, Histidine--tRNA ligase (C1FKE6; by sequence model)
- Clostridium botulinum (strain Langeland / NCTC 10281 / Type F): hisS, Histidine--tRNA ligase (A7GHS3; by sequence model)
- Clostridium botulinum (strain Loch Maree / Type A3): hisS, Histidine--tRNA ligase (B1L097; by sequence model)
- Clostridium botulinum (strain Okra / Type B1): hisS, Histidine--tRNA ligase (B1IMD8; by sequence model)
- Clostridium kluyveri (strain ATCC 8527 / DSM 555 / NBRC 12016 / NCIMB 10680 / K1): hisS, Histidine--tRNA ligase (A5N1Y9; by sequence model)
- Clostridium kluyveri (strain NBRC 12016): hisS, Histidine--tRNA ligase (B9E5P3; by sequence model)
- Clostridium novyi (strain NT): hisS, Histidine--tRNA ligase (A0PZW9; by sequence model)
- Clostridium perfringens (strain 13 / Type A): hisS, Histidine--tRNA ligase (Q8XJ27; by sequence model)
- Clostridium perfringens (strain ATCC 13124 / DSM 756 / JCM 1290 / NCIMB 6125 / NCTC 8237 / Type A): hisS, Histidine--tRNA ligase (Q0TP27; by sequence model)
- Clostridium perfringens (strain SM101 / Type A): hisS, Histidine--tRNA ligase (Q0SRP7; by sequence model)
- Clostridium tetani (strain Massachusetts / E88): hisS, Histidine--tRNA ligase (Q892X7; by sequence model)
- Colwellia psychrerythraea (strain 34H / ATCC BAA-681) (Vibrio psychroerythus): hisS, Histidine--tRNA ligase (Q47WC1; by sequence model)
- Corynebacterium diphtheriae (strain ATCC 700971 / NCTC 13129 / Biotype gravis): hisS, Histidine--tRNA ligase (P60914; by sequence model)
- Corynebacterium efficiens (strain DSM 44549 / YS-314 / AJ 12310 / JCM 11189 / NBRC 100395): hisS, Histidine--tRNA ligase (Q8FPL5; by sequence model)
- Corynebacterium glutamicum (strain ATCC 13032 / DSM 20300 / JCM 1318 / BCRC 11384 / CCUG 27702 / LMG 3730 / NBRC 12168 / NCIMB 10025 / NRRL B-2784 / 534): hisS, Histidine--tRNA ligase (Q8NQ07; by sequence model)
- Corynebacterium jeikeium (strain K411): hisS, Histidine--tRNA ligase (Q4JVE8; by sequence model)
- Corynebacterium kroppenstedtii (strain DSM 44385 / JCM 11950 / CIP 105744 / CCUG 35717): hisS, Histidine--tRNA ligase (C4LIW5; by sequence model)
- Corynebacterium urealyticum (strain ATCC 43042 / DSM 7109): hisS, Histidine--tRNA ligase (B1VDK9; by sequence model)
- Coxiella burnetii (strain CbuG_Q212) (Coxiella burnetii (strain Q212)): hisS, Histidine--tRNA ligase (B6IZN1; by sequence model)
- Coxiella burnetii (strain CbuK_Q154) (Coxiella burnetii (strain Q154)): hisS, Histidine--tRNA ligase (B6J7Q5; by sequence model)
- Coxiella burnetii (strain Dugway 5J108-111): hisS, Histidine--tRNA ligase (A9KFU6; by sequence model)
- Coxiella burnetii (strain RSA 331 / Henzerling II): hisS, Histidine--tRNA ligase (A9NDV9; by sequence model)
- Coxiella burnetii (strain RSA 493 / Nine Mile phase I): hisS, Histidine--tRNA ligase (Q83C80; by sequence model)
- Crocosphaera subtropica (strain ATCC 51142 / BH68) (Cyanothece sp. (strain ATCC 51142)): hisS, Histidine--tRNA ligase (B1WVZ0; by sequence model)
- Cupriavidus necator (strain ATCC 17699 / DSM 428 / KCTC 22496 / NCIMB 10442 / H16 / Stanier 337) (Ralstonia eutropha): hisS, Histidine--tRNA ligase (Q0K963; by sequence model)
- Cupriavidus pinatubonensis (strain JMP 134 / LMG 1197) (Cupriavidus necator (strain JMP 134)): hisS, Histidine--tRNA ligase (Q46ZI4; by sequence model)
- Cupriavidus taiwanensis (strain DSM 17343 / BCRC 17206 / CCUG 44338 / CIP 107171 / LMG 19424 / R1) (Ralstonia taiwanensis (strain LMG 19424)): hisS, Histidine--tRNA ligase (B3R1K1; by sequence model)
- Cutibacterium acnes (strain DSM 16379 / KPA171202) (Propionibacterium acnes): hisS, Histidine--tRNA ligase (Q6A8J7)
- Cyanothece sp. (strain PCC 7425 / ATCC 29141): hisS, Histidine--tRNA ligase (B8HMM0; by sequence model)
- Cytophaga hutchinsonii (strain ATCC 33406 / DSM 1761 / CIP 103989 / NBRC 15051 / NCIMB 9469 / D465): hisS, Histidine--tRNA ligase (Q11RN9; by sequence model)
- Danio rerio (Zebrafish) (Brachydanio rerio): hars, Histidine--tRNA ligase (E9QI36; by similarity)
- Dechloromonas aromatica (strain RCB): hisS, Histidine--tRNA ligase (Q47BR7; by sequence model)
- Dehalococcoides mccartyi (strain ATCC BAA-2100 / JCM 16839 / KCTC 5957 / BAV1): hisS, Histidine--tRNA ligase (A5FSR7; by sequence model)
- Dehalococcoides mccartyi (strain ATCC BAA-2266 / KCTC 15142 / 195) (Dehalococcoides ethenogenes (strain 195)): hisS, Histidine--tRNA ligase (Q3ZAI8; by sequence model)
- Dehalococcoides mccartyi (strain CBDB1): hisS, Histidine--tRNA ligase (Q3ZWB6; by sequence model)
- Deinococcus deserti (strain DSM 17065 / CIP 109153 / LMG 22923 / VCD115): hisS, Histidine--tRNA ligase (C1CV35; by sequence model)
- Deinococcus geothermalis (strain DSM 11300 / CIP 105573 / AG-3a): hisS, Histidine--tRNA ligase (Q1IZB5; by sequence model)
- Deinococcus radiodurans (strain ATCC 13939 / DSM 20539 / JCM 16871 / CCUG 27074 / LMG 4051 / NBRC 15346 / NCIMB 9279 / VKM B-1422 / R1): hisS, Histidine--tRNA ligase (Q9RUN5; by sequence model)
- Desulfatibacillum aliphaticivorans: hisS, Histidine--tRNA ligase (B8FKS7; by sequence model)
- Desulfitobacterium hafniense (strain DSM 10664 / DCB-2): hisS, Histidine--tRNA ligase (B8FQR7; by sequence model)
- Desulfitobacterium hafniense (strain Y51): hisS, Histidine--tRNA ligase (Q24US1; by sequence model)
- Desulforamulus reducens (strain ATCC BAA-1160 / DSM 100696 / MI-1) (Desulfotomaculum reducens): hisS, Histidine--tRNA ligase (A4J2J1; by sequence model)
- Desulforapulum autotrophicum (strain ATCC 43914 / DSM 3382 / VKM B-1955 / HRM2) (Desulfobacterium autotrophicum): hisS, Histidine--tRNA ligase (C0QFI0; by sequence model)
- Desulforudis audaxviator (strain MP104C): hisS, Histidine--tRNA ligase (B1I363; by sequence model)
- Desulfosudis oleivorans (strain DSM 6200 / JCM 39069 / Hxd3) (Desulfococcus oleovorans): hisS, Histidine--tRNA ligase (A8ZUR6; by sequence model)
- Desulfotalea psychrophila (strain LSv54 / DSM 12343): hisS, Histidine--tRNA ligase (Q6AQS3; by sequence model)
- Dictyoglomus thermophilum (strain ATCC 35947 / DSM 3960 / H-6-12): hisS, Histidine--tRNA ligase (B5YDT1; by sequence model)
- Dictyoglomus turgidum (strain DSM 6724 / Z-1310): hisS, Histidine--tRNA ligase (B8E1C1; by sequence model)
- Dictyostelium discoideum (Social amoeba): mhisS, Probable histidine--tRNA ligase, mitochondrial (Q55D12); hisS, Histidine--tRNA ligase, cytoplasmic (Q86AS6)
- Dinoroseobacter shibae (strain DSM 16493 / NCIMB 14021 / DFL 12): hisS, Histidine--tRNA ligase (A8LKA5; by sequence model)
- Ectopseudomonas mendocina (strain ymp) (Pseudomonas mendocina): hisS, Histidine--tRNA ligase (A4XY31; by sequence model)
- Edwardsiella ictaluri (strain 93-146): hisS, Histidine--tRNA ligase (C5BET0; by sequence model)
- Ehrlichia canis (strain Jake): hisS, Histidine--tRNA ligase (Q3YRB1; by sequence model)
- Ehrlichia chaffeensis (strain ATCC CRL-10679 / Arkansas): hisS, Histidine--tRNA ligase (Q2GHH1; by sequence model)
- Ehrlichia ruminantium (strain Gardel): hisS, Histidine--tRNA ligase (Q5FG57; by sequence model)
- Ehrlichia ruminantium (strain Welgevonden): hisS, Histidine--tRNA ligase (Q5HAI0; by sequence model)
- Ehrlichia sennetsu (strain ATCC VR-367 / Miyayama) (Neorickettsia sennetsu): hisS, Histidine--tRNA ligase (Q2GCZ0; by sequence model)
- Elusimicrobium minutum (strain Pei191): hisS, Histidine--tRNA ligase (B2KBC0; by sequence model)
- Encephalitozoon cuniculi (strain GB-M1) (Microsporidian parasite): ECU06_0620, Probable histidine--tRNA ligase, cytoplasmic (Q8SRR3)
- Endomicrobium trichonymphae: hisS, Histidine--tRNA ligase (B1H0I8; by sequence model)
- Enterobacter sp. (strain 638): hisS, Histidine--tRNA ligase (A4WD92; by sequence model)
- Enterococcus faecalis (strain ATCC 700802 / V583): hisS, Histidine--tRNA ligase (Q833I1; by sequence model)
- Erwinia tasmaniensis (strain DSM 17950 / CFBP 7177 / CIP 109463 / NCPPB 4357 / Et1/99): hisS, Histidine--tRNA ligase (B2VE90; by sequence model)
- Erythrobacter litoralis (strain HTCC2594): hisS, Histidine--tRNA ligase (Q2N5U7; by sequence model)
- Escherichia coli (strain 55989 / EAEC): hisS, Histidine--tRNA ligase (B7LCQ4; by sequence model)
- Escherichia coli (strain ATCC 8739 / DSM 1576 / NBRC 3972 / NCIMB 8545 / WDCM 00012 / Crooks): hisS, Histidine--tRNA ligase (B1IWE7; by sequence model)
- Escherichia coli (strain K12 / DH10B): hisS, Histidine--tRNA ligase (B1XAY9; by sequence model)
- Escherichia coli (strain K12 / MC4100 / BW2952): hisS, Histidine--tRNA ligase (C4ZX89; by sequence model)
- Escherichia coli (strain K12): hisS, Histidine--tRNA ligase (P60906)
- Escherichia coli (strain SE11): hisS, Histidine--tRNA ligase (B6I586; by sequence model)
- Escherichia coli (strain SMS-3-5 / SECEC): hisS, Histidine--tRNA ligase (B1LNG9; by sequence model)
- Escherichia coli (strain UTI89 / UPEC): hisS, Histidine--tRNA ligase (Q1R8L9; by sequence model)
- Escherichia coli O127:H6 (strain E2348/69 / EPEC): hisS, Histidine--tRNA ligase (B7UGW0; by sequence model)
- Escherichia coli O139:H28 (strain E24377A / ETEC): hisS, Histidine--tRNA ligase (A7ZPV7; by sequence model)
- Escherichia coli O157:H7: hisS, Histidine--tRNA ligase (P60908)
- Escherichia coli O157:H7 (strain EC4115 / EHEC): hisS, Histidine--tRNA ligase (B5Z0Y3; by sequence model)
- Escherichia coli O17:K52:H18 (strain UMN026 / ExPEC): hisS, Histidine--tRNA ligase (B7N6A2; by sequence model)
- Escherichia coli O1:K1 / APEC: hisS, Histidine--tRNA ligase (A1AE52; by sequence model)
- Escherichia coli O45:K1 (strain S88 / ExPEC): hisS, Histidine--tRNA ligase (B7MHZ9; by sequence model)
- Escherichia coli O6:H1 (strain CFT073 / ATCC 700928 / UPEC): hisS, Histidine--tRNA ligase (P60907)
